BC025446: innate immunity interactions
Curated in InnateDB. Organism: Mus musculus.

Complex of 291 interactors (physical association; G3bp1 rna, Mug1 rna, Sepsecs rna, Kif24 rna, Rtn3 rna, Tmem210 rna, Bpifb5 rna, Bcas1 rna, Mamld1 rna, 4933411K16Rik rna, Mfge8 rna, Tead3 rna, Cope rna, P4htm rna, Dnttip1 rna, Rab11fip2 rna, Dnajc10 rna, Src rna, Fbxo28 rna, Fstl4 rna, Mrpl15 rna, Zc3h10 rna, Mob3b rna, Mt4 rna, Bdkrb1 rna, Hmox1 rna, 6030452D12Rik rna, Ubr3 rna, Ikbke rna, Ctnna1 rna, Dcaf7 rna, Kndc1 rna, Camk1g rna, Dcaf5 rna, Hira rna, Ranbp2 rna, Kpnb1 rna, Mink1 rna, BC025446 rna, 1700019G17Rik rna, Ddx17 rna, Taar9 rna, Pgf rna, Mapk8ip2 rna, Rps2 rna, Slc25a4 rna, Chid1 rna, Slc25a1 rna, Pycrl rna, Tmprss3 rna, Gm6460 rna, Draxin rna, Tnxb rna, Fus rna, Rangap1 rna, Stk17b rna, Gtpbp6 rna, Fgfr4 rna, Miox rna, 2310061C15Rik rna, Tnrc6c rna, Nlrc5 rna, Epn1 rna, Dlst rna, Neu1 rna, Asb13 rna, Rere rna, Luc7l2 rna, Srsf1 rna, Ccnc rna, Ebf4 rna, Chd4 rna, Mknk2 rna, Hadh rna, Scarf2 rna, 2310036O22Rik rna, Acsf2 rna, Cxcr4 rna, Ddi2 rna, Mtch2 rna, Zfp692 rna, Ifngr2 rna, March6 rna, Rundc3a rna, Snhg3 rna, Kpna2 rna, Sox15 rna, BC005537 rna, Hdac10 rna, Pcsk7 rna, Npm3 rna, Pfkl rna, Gabarap rna, Serpina10 rna, Ddx51 rna, Sdk2 rna, Csnk1g2 rna, Pi4ka rna, Rnf115 rna, Sumo3 rna, Gnpat rna, Masp2 rna, Tbrg4 rna, Vamp2 rna, Sdf2l1 rna, Alg9 rna, Cth rna, Parvg rna, Tssk5 rna, Sh3rf1 rna, Zranb2 rna, Sec24c rna, Recql5 rna, Psmd6 rna, Parl rna, Rsl24d1 rna, Rnf5 rna, Mdn1 rna, Rab4b rna, Rexo1 rna, Thumpd3 rna, Atp13a2 rna, Pou2af1 rna, Timm23 rna, Chd3 rna, Tmbim6 rna, Ifrd2 rna, Srsf5 rna, Gnas rna, Smg5 rna, Hnrnpab rna, Mal rna, Pex19 rna, Srpr rna, Rnf4 rna, Olfr1163 rna, Traf2 rna, Bap1 rna, Aspa rna, Shisa5 rna, Acaca rna, Ddx50 rna, Olfr684 rna, Rbx1 rna, Coq6 rna, Dtnb rna, Eif4g1 rna, Morc2a rna, Opn5 rna, Anapc2 rna, Lrrc33 rna, Rabggtb rna, Pdia6 rna, Tcf3 rna, Glt8d1 rna, Wdr61 rna, Inhbb rna, Adnp2 rna, Ilf3 rna, Ubp1 rna, Ranbp3 rna, R3hdm1 rna, Mcm7 rna, Xrn2 rna, Hiat1 rna, Mcm4 rna, Pa2g4 rna, P2rx4 rna, Dand5 rna, Slc29a1 rna, Elovl1 rna, Ccna2 rna, Rbm38 rna, Dtymk rna, Appbp2 rna, ORF61 rna, Mef2d rna, Mkrn1 rna, Tkt rna, Ddx49 rna, Dgkz rna, Amy1 rna, Nat10 rna, Ankzf1 rna, Cabin1 rna, Ptp4a2 rna, Lactb2 rna, Pml rna, Imp3 rna, Polr2d rna, Bst2 rna, Emd rna, 2010204K13Rik rna, D4Wsu53e rna, Lrrc71 rna, Rcl1 rna, Arhgap23 rna, Ahcy rna, Bhlhe40 rna, Cyb5r1 rna, Bag3 rna, Ivns1abp rna, Lphn1 rna, Ak2 rna, Spcs3 rna, Tug1 rna, Nedd8 rna, B4galt1 rna, Pitpnm2 rna, 2410001C21Rik rna, Actc1 rna, Rasal1 rna, Rnf123 rna, TDPOZ1 rna, 1300001I01Rik rna, Xrcc6bp1 rna, Rer1 rna, Cyb5b rna, Pcnp rna, Stmn1 rna, Nup62 rna, Gna11 rna, Ncapd2 rna, Dpp7 rna, Vipas39 rna, Arfgap1 rna, Cd72 rna, Mll2 rna, Klhdc2 rna, Mll3 rna, Rmnd1 rna, 2810008D09Rik rna, Wdr77 rna, Slc35c2 rna, Tlk2 rna, Pdcd6 rna, Irf3 rna, Rgl2 rna, Rrnad1 rna, Clk1 rna, BC005624 rna, Zcchc17 rna, Fermt3 rna, Dync1li1 rna, Ing4 rna, Ace rna, Mettl22 rna, Tef rna, Dnaja3 rna, Pafah1b3 rna, Pdcd11 rna, Atp2a1 rna, Sall1 rna, Ctsa rna, Atg4d rna, Rbm6 rna, Slc25a12 rna, Psmb7 rna, Dctn2 rna, Ino80 rna, Chtop rna, Fbxl3 rna, Bmi1 rna, Csnk1d rna, Arl1 rna, Clcn4-2 rna, Tuba3a rna, Oxct1 rna, Trim25 rna, Tbc1d23 rna, Pnp rna, Mbtd1 rna, Trim11 rna, Akt3 rna, Kif1c rna, Prpsap1 rna, Smap2 rna, Larp1 rna, Olfr456 rna, Supt4h1 rna, Spata2 rna, Uhrf1bp1l rna, Sae1 rna). rna immunoprecipitation, B cell, spleen, PMID 23553835